A compound

## Properties
* Formula: C7H10N2
* Exact mass: 122.0844
* Mol weight: 122.17

Name of this compound: 2,5-Diaminotoluene
KEGG compound C19386
Also called: 2-Methyl-1,4-benzenediamine

## Cross-references
* CAS: 95-70-5
* PubChem: 124490058
* ChEBI: 53619
